ATP5F1C (Homo sapiens): relations recorded in Recon X
Pathway Commons derived these pairs by rule from the database's reactions. Any PMIDs belong to those reactions, and may not test the pair.

ATP5F1C catalyses a step that follows the step catalysed by AK2 [PMID 195572, 8843353, 9434148, 11485571, 11959398, 12110673 and 1 more]; AK3 [PMID 11485571, 11959398, 12110673, 15528193]; NME4 [PMID 9098850, 9099850, 11959398, 12110673, 15528193].
ATP5F1C catalyses a step that precedes the step catalysed by NME4 [PMID 9098850, 9099850, 11959398, 12110673, 15528193].
ATP5F1C controls consumption of ADP [PMID 11959398, 12110673, 15528193]; hydrogenphosphate [PMID 11959398, 12110673, 15528193].
ATP5F1C controls production of ATP(4-) [PMID 11959398, 12110673, 15528193].
ATP5F1C is in a complex with ATP5F1A [PMID 12110673, 14681455, 25938092, 26297831]; ATP5F1B [PMID 12110673, 14681455, 25938092, 26297831]; ATP5F1D [PMID 12110673, 14681455, 25938092, 26297831]; ATP5F1E [PMID 12110673, 14681455, 25938092, 26297831]; ATP5MC1 [PMID 12110673, 14681455, 25938092, 26297831]; ATP5ME [PMID 12110673, 14681455, 25938092, 26297831]; ATP5MF [PMID 12110673, 14681455, 25938092, 26297831]; ATP5MG [PMID 12110673, 14681455, 25938092, 26297831]; ATP5PB [PMID 12110673, 14681455, 25938092, 26297831]; ATP5PD [PMID 12110673, 14681455, 25938092, 26297831]; ATP5PF [PMID 12110673, 14681455, 25938092, 26297831]; NSF.